CPD-18715 (cpd37208) in ModelSEED biochemistry

formula C27H48O15RS, charge -1; SMILES *CCCCCCCCCCCCCCC(=O)O[C@H]1[C@@H](O[C@H]2O[C@H](CO)[C@@H](O)[C@H](O)[C@H]2OS(=O)(=O)[O-])O[C@H](CO)[C@@H](O)[C@@H]1O

Synonyms: 2'-palmitoyl/stearoyl-2-O-sulfo-alpha,alpha-trehalose; 2'-palmitoyl/stearoyl-trehalose-2 sulfate

MetaCyc CPD-18715

Formed in:
- 3 CPD-18714 <=> CPD-18716 + 2 CPD-18715 (rxn42583)
Consumed in:
- hydroxy-phthioceranyl-PKS2 + CPD-18715 <=> ACP + CPD-18714 (rxn46605)